MNXR179967: UTP:D-fructose-6-phosphate 1-phosphotransferase

Reaction: UTP + beta-D-fructose 6-phosphate = UDP + beta-D-fructose 1,6-bisphosphate + ADP
Not balanced or not checked.
Compounds:
- UTP (MNXM1101474; chebi:46398), C9H11N2O15P3, charge -4, SMILES O=C1C=CN([C@@H]2O[C@H](COP(=O)([O-])OP(=O)([O-])OP(=O)([O-])[O-])[C@@H](O)[C@H]2O)C(=O)N1
- beta-D-fructose 6-phosphate (MNXM1107898; chebi:57634), C6H11O9P, charge -2, SMILES O=P([O-])([O-])OC[C@H]1O[C@](O)(CO)[C@@H](O)[C@@H]1O
- UDP (MNXM1102128; chebi:58223), C9H11N2O12P2, charge -3, SMILES O=C1C=CN([C@@H]2O[C@H](COP(=O)([O-])OP(=O)([O-])[O-])[C@@H](O)[C@H]2O)C(=O)N1
- beta-D-fructose 1,6-bisphosphate (MNXM1364229; chebi:32966), C6H10O12P2, charge -4, SMILES O=P([O-])([O-])OC[C@H]1O[C@](O)(COP(=O)([O-])[O-])[C@@H](O)[C@@H]1O
- ADP (MNXM40333; chebi:456216), C10H12N5O10P2, charge -3, SMILES NC1=NC=NC2=C1N=CN2[C@@H]1O[C@H](COP(=O)([O-])OP(=O)([O-])[O-])[C@@H](O)[C@H]1O
EC numbers: 2.7.1.11 (6-phosphofructokinase)

The same reaction in each source database:
- ModelSEED rxn31652 (UTP:D-fructose-6-phosphate 1-phosphotransferase; R00769_c): UTP + D-fructose-6-phosphate = ADP + UDP + D-fructose-1,6-bisphosphate
